PR:000014284
Mus musculus, iPTMnet

Note: the organism is that of the substrates

Substrates (phosphorylation sites) (1):
- Bad (BCL2-associated agonist of cell death): S112 (PRO); S136 (PRO); S155 (PRO); PMID 10880354, 10949026
